MNXR174510: nitrile aminohydrolase

Reaction: Carboxylates + NH4(+) = Nitriles + 2 H2O
Not balanced or not checked.
Compounds:
- Carboxylates (MNXM496984; seedM:cpd26675), CHO2*, charge 0, SMILES [*]C(=O)O[H]
- NH4(+) (MNXM729302; chebi:28938), H4N, charge 1, SMILES [H][N+]([H])([H])[H]
- Nitriles (MNXM588123; seedM:cpd27670), CN*, charge 0, SMILES [*]C#N
- H2O (WATER; mnx:WATER), H2O, charge 0, SMILES [H]O[H]
EC numbers: 3.5.5.1 (nitrilase)

The same reaction in each source database:
- ModelSEED rxn18180 (nitrile aminohydrolase; 3.5.5.1-RXN.c; acetonitrilase; benzonitrilase; nitrilase): 2 H2O + Nitriles = NH3 + Carboxylates
- ModelSEED rxn37981 (3.5.5.1-RXN.e; acetonitrilase; benzonitrilase; nitrilase; nitrile aminohydrolase): 2 H2O + Nitriles = NH3 + Carboxylates
- ModelSEED rxn48518: 2 H2O + Nitriles = NH4+ + Carboxylates
